Regulator: MRTFA
Type: protein
Organism: Homo sapiens
Identifier: Q969V6
Protein name: Myocardin-related transcription factor A

Targets:
MRTFA down-regulates KLF4 (indirect). PMID 21673106
MRTFA up-regulates SRF by binding. PMID 21673106